Relations of Homo sapiens SPANXN5 in Comparative Toxicogenomics Database, through Pathway Commons
Gene-to-gene relations here were derived automatically, often by joining two papers through a shared chemical. They need not mean that one gene acts on the other.

SPANXN5 is affected by 15-acetyldeoxynivalenol [PMID 23792671]; CGP 52608 [PMID 28238834]; Copper [PMID 24690739]; N(alpha)-methyl-L-tryptophan [PMID 31054353]; aldehyde [PMID 25014914]; benzo[a]pyrene [PMID 27901495]; butanal [PMID 26079696]; disulfiram [PMID 24690739]; pentanal [PMID 26079696]; propanal [PMID 26079696].
SPANXN5 is in a complex with RORA.